Escherichia coli K-12 MG1655 pathway 5-aminoimidazole ribonucleotide biosynthesis II
Machine learning methods for metabolic pathway prediction. Joseph M Dale, et al. BMC Bioinformatics. 2010;11:15-15. PMC3146072, F2

Escherichia coli K-12 MG1655 pathway 5-aminoimidazole ribonucleotide biosynthesis II. This pathway is present in E. coli; PathoLogic excludes it while our machine learning methods consistently predict it to be present. See Table 10 for selected feature values for this pathway.
